Class: enzyme

Ligands:
1. FD1 (activator, activation; human; PMID 11602596)
2. SKF-83566 (inhibitor; human; PMID 24008337)

Target: adenylyl cyclase 2
Family: Adenylyl cyclases (ACs)
Genes: human ADCY2; mouse Adcy2; rat Adcy2